Aspartate carbamoyltransferase (gene PYRB, UniProt C0M758, HMDBP12461); also called Aspartate transcarbamylase, ATCase

Organism: Streptococcus equi subsp. equi 4047
EC: 2.1.3.2
Domains: OTCace (PF00185), OTCace_N (PF02729)

Associated metabolites
Carbamoyl

Pathways
Alanine, aspartate and glutamate metabolism (map00250); Biosynthesis of cofactors (map01240); Pyrimidine metabolism (map00240); UMP biosynthesis via de novo pathway

Gene Ontology
Biological process: cellular amino acid metabolic process; 'de novo' pyrimidine nucleobase biosynthetic process; 'de novo' UMP biosynthetic process
Molecular function: amino acid binding; aspartate carbamoyltransferase activity

References
PMID 19325880